Protein: Stx1b (syntaxin 1B)
Species: Rattus norvegicus
Database: PhosphoSitePlus regulatory sites
Protein type: Membrane protein, integral; Vesicle
UniProt: P61265

Modified sites with a known effect (1):
- S14 phosphorylation: ELRSAKDsDDEEEVV | function: molecular association, regulation | protein binding: SNAP-25 (induced) | PMID 10844023
